Functional roles, each with the reactions it catalyses.

Chromosomal replication initiator protein DnaA
  rxn13783: (nothing) <=> DNA replication
DNA gyrase subunit B (EC 5.99.1.3)
  rxn13783: (nothing) <=> DNA replication
DNA polymerase III beta subunit (EC 2.7.7.7)
  rxn13783: (nothing) <=> DNA replication
Ribonuclease P protein component (EC 3.1.26.5)
  rxn13784: (nothing) <=> RNA transcription

Name of this SEED subsystem: CBSS-354.1.peg.1756
Class: Clustering-based subsystems > a cluster probably related to tRNA maturation